Disruption, Estrogen receptor
Key event 2141, AOP-Wiki

Level of organisation: Molecular

Part of:
- Adverse Outcome Pathways diagram related to PBDEs associated male reproductive toxicity (AOP 476, as molecular initiating event)